EC 5.3.1.1, triose-phosphate isomerase (SABIO-RK enzyme)
Other names: D-glyceraldehyde-3-phosphate aldose-ketose-isomerase; phosphotriose isomerase; triose phosphoisomerase; triose phosphate mutase; D-glyceraldehyde-3-phosphate ketol-isomerase
Class: Isomerases > Intramolecular oxidoreductases > Interconverting aldoses and ketoses

Reactions measured:
- D-Glyceraldehyde 3-phosphate <-> Glycerone phosphate